Reaction: Periplasmic O antigen group O:21 polysaccharide with a very long chain length (100 repeat units) (MNXM1092306) + 99 undecaprenyl diphosphate (MNXM1364680) = 100 Periplasmic O antigen group O:21 repeat unit on undecaprenyl diphosphate carrier (MNXM1094363)
Not balanced or not checked.
Compounds:
- Periplasmic O antigen group O:21 polysaccharide with a very long chain length (100 repeat units) (MNXM1092306; biggM:OA21_VL)
- undecaprenyl diphosphate (MNXM1364680; chebi:53042), C55H92O7P2, charge 0, SMILES CC(C)=CCCC(C)=CCCC(C)=CCCC(C)=CCCC(C)=CCCC(C)=CCCC(C)=CCCC(C)=CCCC(C)=CCCC(C)=CCCC(C)=CCOP(=O)(O)OP(=O)(O)O
- Periplasmic O antigen group O:21 repeat unit on undecaprenyl diphosphate carrier (MNXM1094363; biggM:udcdpgalnac_b1_3_gal_a1_4_gal_b1_3_galnac_a1_3_glcnac)

The same reaction in each source database:
- BiGG: 99 Undecaprenyl diphosphate + Periplasmic O antigen group O:21 polysaccharide with a very long chain length (100 repeat units) = 100 Periplasmic O antigen group O:21 repeat unit on undecaprenyl diphosphate carrier

Names: O-antigen group O:21 polymerase yielding a very long O antigen chain length (100 repeat units)

Source identifiers: BiGG OA21PVL
MetaNetX MNXR159876
